Organism: Escherichia coli
Category: Protein

Description
The cytochrome bd terminal oxidase is a polycystronic operon comprised of appC, appB and appA. This operon is expressed in response to oxygen deprivation and it is possitively controlled by the product of appR (rpoS). This operon can also be positively controlled by appY and negatively controlled by cAMP and its receptor protein CAP.

Reactions
1. RNA polymerase sigma 70 (rpoC, rpoB, rpoA, rpoD) => RNA polymerase sigma 70 (rpoC, rpoB, rpoA, rpoD) (the change is not specified)
2. RNA polymerase sigma 70 (rpoC, rpoB, rpoA, rpoD) => Promoter + RNA polymerase sigma 70 (rpoC, rpoB, rpoA, rpoD)

Proteins
DNA-directed RNA polymerase subunit beta (rpoB, P0A8V2); DNA-directed RNA polymerase subunit beta' (rpoC, P0A8T7); RNA polymerase, sigma 70 (sigma D) factor (rpoD, P00579); DNA-directed RNA polymerase subunit alpha (rpoA, P0A7Z4)

Pathway: Operon: Cytochrome bd Terminal Oxidase appCBA II (SMP0002166, PW002234)